Regulon: KAR4 regulon
Species: Saccharomyces cerevisiae S288C
Database: Gene Ontology annotations (SGD)
Regulator gene: S000000560, Kar4p

Activated targets (2):
- PRM2 (S000001299), pheromone-regulated protein PRM2: target of positive regulation of transcription by RNA polymerase II, mutant phenotype, PMID 17101777
- KAR3 (S000006345), Kar3p: target of positive regulation of transcription by RNA polymerase II, mutant phenotype, PMID 17101777
